Organisms with evidence: Bordetella bronchiseptica, Shewanella sp. MR-7, Shewanella oneidensis MR-1
Source: MetaCyc
The source copy stores no step order; order and directions below are inferred from shared metabolites.

Steps:
1. putrescine + oxygen + NADPH => N-hydroxyputrescine + H2O + NADP+ (EC 1.14.13.M63)
   enzyme: putrescine N-hydroxylase [Bordetella bronchiseptica], encoded by alcA (BB3893)
   enzyme: putrescine N-hydroxylase [Shewanella sp. MR-7], encoded by pubA (Q0HWI7)
   enzyme: putrescine N-hydroxylase [Shewanella oneidensis], encoded by pubA (SO_3030); cofactors: FAD
2. N-hydroxyputrescine + succinyl-CoA => N-hydroxy-N-succinyl-putrescine + coenzyme A (EC 2.3.1.-)
   enzyme: hydroxyputrescine acyl transferase [Shewanella sp. MR-7], encoded by pubB (Q0HWI8)
   enzyme: hydroxyputrescine acyl transferase [Bordetella bronchiseptica], encoded by alcB (P94254)
3. 2 N-hydroxy-N-succinyl-putrescine + ATP => H+ + pre-putrebactin + AMP + diphosphate (EC 6.3.2.-)
   enzyme: pre-putrebactin synthetase [Shewanella sp. MR-7], encoded by pubC (Shewmr7_1518)
4. pre-putrebactin + ATP => H+ + putrebactin + AMP + diphosphate (EC 6.3.2.-)
   enzyme: pre-putrebactin cyclase [Shewanella sp. MR-7], encoded by pubC (Shewmr7_1518)

Genes (5): alcA, pubA, pubB, alcB, pubC

The pathway described above is: putrebactin biosynthesis

Identifier: PWY-6378
Pathway class: Siderophore and Metallophore Biosynthesis
Expected taxonomic range: Shewanella
